# TC 9.C: Functionally characterized transporters lacking identified sequences

Functionally characterized transport proteins with unidentified sequences. Transporters of particular physiological significance will be included in this category even though a family assignment cannot be made. When their sequences are identified, they will be assigned to an established family. This is the only protein subclass which includes individual proteins rather than protein families.

9.C.1  The Endosomal Oligosaccharide Transporter (EOT) Family
9.C.2  Volume-sensitive Anion Channels (VAC)
9.C.3  The Rhodococcus erythropolis Porin (REP) Family
9.C.4  The Dolichol-linked Oligosaccharide (DO-ERF) Family
9.C.5  The Endoplasmic Reticulum/Golgi ATP/ADP or AMP Antiport Transporters (ATP-T) Family
9.C.6  The Mitochondrial Organic Anion Channel (MOAC) Family
9.C.7  The Low-affinity, Calcium-blocked, Nonspecific Cation Channel (NSC1) Family
9.C.8  The ABC Lignin Precursor Transporters (ALPT) Family
9.C.9  The Acetobacter aceti Acetate Exporter (AAAE) Family
9.C.10  The Liver Nicotinic/Nicotinamide Transporter (LNNT) Family
9.C.11  The Bdelloplast Pore (Bdelloplast Pore) Family
9.C.12  The Water Permeable Channels in Frog Auditory Papillar Hair Cells (APHC-C) Family
9.C.13  The Eukaryotic and Bacterial Endocytosis (EBE) Family
9.C.14  The Intercellular Bacterial Nanotube (IBN) Family
9.C.15  The Animal Calmodulin-dependent E.R. Secretion Pathway (CSP) Family
9.C.16  The Proton-pumping H2:Sulfur Oxidoreductase (H+-HSO) Family
9.C.17  The Unconventional Endocytosis (UncEndo) Family
9.C.18  The Chromatophore Protein Entry System (CPES) Family
9.C.19  The PolyPhenol Uptake (PPU) Family
9.C.20  The Outer Membrane Porin, Triplin (Triplin) Family
9.C.21  The Lysophospholipid Transporter(s) across the Blood-Brain Barrier (LPLT-BBB) Family
9.C.22  The Earthworm Coelomocyte MoS(2) Nanosheet Uptake (MoS(2)NSU) Family
9.C.23  The Plant Substituted Polycyclic Aromatic Hydrocarbon Uptake (sub-PAH) Family
9.C.24  The Endoplasmic Reticulum-Mitochondrial Contact Site (ERMCS) Family
9.C.25  The Mitochondrial (double stranded) RNA Transport System M-RNA-TS
9.C.26  The Lysosome-Plasma Membrane-Fusion/Exocytosis (LPMFE) Family
9.C.27  The Nucleic Acid Transmembrane Transporter (NATT) Families
9.C.28  Family 9.C.28